PRRT2 (Homo sapiens): relations recorded in Comparative Toxicogenomics Database
Pathway Commons computed the links between genes from records about chemicals. Many just mean that two genes share a chemical or a treatment in the cited papers.

PRRT2 has its expression controlled by NOG [PMID 27188386].
PRRT2 is affected by 17beta-estradiol [PMID 22574217]; 2-palmitoylglycerol [PMID 37199045]; acrylamide [PMID 32763439]; all-trans-retinoic acid [PMID 21934132]; benzo[a]pyrene [PMID 27901495]; bis(2-ethylhexyl) phthalate [PMID 31163220]; cisplatin [PMID 27392435]; dorsomorphin [PMID 27188386]; hydrogen peroxide [PMID 20044591]; naphthoquinone [PMID 23811387]; phenylmercury acetate [PMID 27188386]; polychlorobiphenyl [PMID 21334430]; silicon dioxide [PMID 25895662]; sunitinib [PMID 31533062]; trichostatin A [PMID 26272509, 27188386]; tunicamycin [PMID 22378314]; valproic acid [PMID 24383497, 28001369, 29154799].